EC 2.3.1.304: poly[(R)-3-hydroxyalkanoate] polymerase (BRENDA) (part 5 of 6)
Reaction: (3R)-3-hydroxyacyl-CoA + poly[(R)-3-hydroxyalkanoate]n = CoA + poly[(R)-3-hydroxyalkanoate]n+1

Protein in Hydrogenophaga pseudoflava: A0A4P6X2C3 [Venkateswar Reddy 2017]
Natural substrates and products in Hydrogenophaga pseudoflava: (R)-3-hydroxybutanoyl-CoA + [(R)-3-hydroxybutanoate]n -> [(R)-3-hydroxybutanoate]n+1 + CoA [Venkateswar Reddy 2017]; the bacteria produce homo-polymer [poly-3-hydroxybutyrate (P3HB)] when only acetate is used as carbon source, and it produces co-polymer [poly-(3-hydroxybutyrate-co-3-hydroxyvalerate) P(3HB-co-3HV)] by addition of co-substrate propionate. Evaluation of PHA production by Pseudomonas pseudoflava strain NBRC-102513 from wastewater containing diverse volatile fatty acids (VFA), common products of various wastewaters. Analysis of the PHA spectrum produced from different carbon sources, NMR study, overview. MW and polydispersity index (PDI, Mw/Mn) of the P3HB produced by Pseudomonas pseudoflava is 17.63 kDa and 3.3 respectively. MW and PDI of the co-polymer P(3HB-co-3HV) produced by Pseudomonas pseudoflava is 52.33 kDa and 5.7 respectively. The Mw of the standard P(3HB-co-3HV) is 110 kDa, and PDI is 4.3. Pseudomonas pseudoflava can produce biopolymers with relatively lower dispersity [Venkateswar Reddy 2017]
Substrates and products in Hydrogenophaga pseudoflava: (3R)-3-hydroxybutyryl-CoA + poly[(R)-3-hydroxybutyrate]n -> CoA + poly[(R)-3-hydroxybutyrate]n+1 [Venkateswar Reddy 2017]; (3R)-3-hydroxybutyryl-CoA + poly[(R)-3-hydroxyvalerate] -> CoA + poly[(R)-3-hydroxybutyrate-co-3-hydroxyvalerate] [Venkateswar Reddy 2017]
Function in Hydrogenophaga pseudoflava: evolution (PHA synthases have been assigned to three classes based on their substrate specificity and subunit composition. The class I PHA synthases are composed of a single type of polypeptide chain and use mainly short chain length hydroxyalkanoic acid CoA thioesters as substrates. The class III PHA synthases are composed by two different subunits, each of approximately 40 kDa. Substrate specificity is the main difference between class II and both class I and class III PHA synthases. Class II PHA synthases integrate specially 3-hydroxyfatty acids of medium chain length (C6-C14) into PHA, and the resulting product is a latex-like polymer. Class I PHA synthases synthesize higher molecular weight PHAs compared with class II PHA synthases) [Venkateswar Reddy 2017]; metabolism (PHA synthase is the critical enzyme in PHA biosynthesis) [Venkateswar Reddy 2017]; physiological function (PHA synthase is the critical enzyme in polyhydroxyalkanoates (PHA) biosynthesis, and R-3-hydroxyacyl-coenzyme A (CoA) is the substrate. Poly-3-hydroxybutyrate (P3HB) is one type of PHA produced by many bacteria) [Venkateswar Reddy 2017]
Subunits in Hydrogenophaga pseudoflava: x * 63000, SDS-PAGE [Venkateswar Reddy 2017]
pH optimum in Hydrogenophaga pseudoflava: 7-9.2 (in vivo activity) [Venkateswar Reddy 2017]
Temperature optimum in Hydrogenophaga pseudoflava: 30 °C (in vivo assay at) [Venkateswar Reddy 2017]
Application in Hydrogenophaga pseudoflava: synthesis (replacement of conventional plastics by bioplastics. Polyhydroxyalkanoates (PHA) are bio-polyesters accumulated in cells by a wide range of bacteria. Polyhydroxyalkanoates production from synthetic waste using Pseudomonas pseudoflava polyhydroxyalkanoate synthase enzyme activity) [Venkateswar Reddy 2017]; synthesis (the enzyme can be used for polyhydroxyalkanoate production from synthetic wastewater) [Venkateswar Reddy 2017]
Names used in Hydrogenophaga pseudoflava: PHA synthase [Venkateswar Reddy 2017]; polyhydroxyalkanoate synthase [Venkateswar Reddy 2017]

Protein in Janthinobacterium sp. UMAB-60: isolated from Antarctica [Tan 2020a]
Substrates and products in Janthinobacterium sp. UMAB-60: PHA biosynthesis and in vitro PhaC enzymatic assay results show that the uncharacterized putative PHA synthase from Janthinobacterium sp. UMAB-60 is funtional [Tan 2020a]
Function in Janthinobacterium sp. UMAB-60: evolution (the Janthinobacterium isolates carry a Class I and an uncharacterized putative PHA synthase genes. No other gene involved in PHA synthesis is detected in close proximity to the uncharacterized putative PHA synthase gene in the Janthinobacterium isolates, therefore it falls into a separate clade from the ordinary Class I, II, III and IV clades of PHA synthase (PhaC) phylogenetic tree. Both of the antarctic Janthinobacterium isolates (UMAB-56 and UMAB-60) have a similar Class I PHA gene cluster as the Jantinobactarium spp. SCL-PHA producers) [Tan 2020a]; evolution (the Janthinobacterium isolates carry a Class I and an uncharacterized putative PHA synthase genes. The uncharacterized putative PHA synthase gene in the Janthinobacterium isolates falls into a separate clade from the ordinary Class I, II, III and IV clades of PHA synthase (PhaC) phylogenetic tree. Multiple sequence alignment shows that the uncharacterized putative PHA synthase gene contains all the highly conserved amino acid residues and the proposed catalytic triad of PHA synthase. Proposal of the uncharacterized PHA synthase as the new Class V PhaC) [Tan 2020a]; physiological function (Class I PHA synthases are involved in the biosynthesis of short-chain-length-polyhydroxyalkanoates (SCL-PHA). The PHA produced by UMAB-60 is a homopolymer containing C4 repeating units) [Tan 2020a]
Localisation in Janthinobacterium sp. UMAB-60: cytoplasm [Tan 2020a]
pH optimum in Janthinobacterium sp. UMAB-60: 7.8 (assay at) [Tan 2020a]
Temperature optimum in Janthinobacterium sp. UMAB-60: 20 °C (assay at) [Tan 2020a]
Cloning in Janthinobacterium sp. UMAB-60: cloning from the PHAC cluster, DNA and amino acid sequence determination and analysis, phylogenetic analysis, genotyping, functional recombinant heterologous expression in the PHA-negative mutant of Cupriavidus necator PHB-4 [Tan 2020a]; cloning from the PHAC cluster, DNA and amino acid sequence determination and analysis, phylogenetic analysis, genotyping, recombinant heterologous expression in the PHA-negative mutant of Cupriavidus necator PHB-4. PHB-4/pBBR1-ProCnJ60 accumulates 18.7% of wild-type polyhydroxybutyrate [Tan 2020a]
Names used in Janthinobacterium sp. UMAB-60: class I PHA synthase [Tan 2020a]; Class I PhaC [Tan 2020a]; PHA synthase [Tan 2020a]; PhaC [Tan 2020a]; polyhydroxyalkanoate synthase [Tan 2020a]

Protein in Hydrogenophaga palleronii: studied in [Venkateswar Reddy 2017]
Natural substrates and products in Hydrogenophaga palleronii: (3R)-3-hydroxyacyl-CoA + poly[(R)-3-hydroxyalkanoate]n -> CoA + poly[(R)-3-hydroxyalkanoate]n+1 [Venkateswar Reddy 2017]; (R)-3-hydroxybutanoyl-CoA + [(R)-3-hydroxybutanoate]n -> [(R)-3-hydroxybutanoate]n+1 + CoA [Venkateswar Reddy 2017]; the bacteria produce homo-polymer [poly-3-hydroxybutyrate (P3HB)] when only acetate is used as carbon source, and it produces co-polymer [poly-(3-hydroxybutyrate-co-3-hydroxyvalerate) P(3HB-co-3HV)] by addition of co-substrate propionate. Evaluation of PHA production by Pseudomonas pseudoflava strain NBRC-102513 from wastewater containing diverse volatile atty acids (VFA), common products of various wastewaters. Analysis of the PHA spectrum produced from different carbon sources, NMR study, overview [Venkateswar Reddy 2017]
Substrates and products in Hydrogenophaga palleronii: (3R)-3-hydroxybutyryl-CoA + poly[(R)-3-hydroxybutyrate]n -> CoA + poly[(R)-3-hydroxybutyrate]n+1 [Venkateswar Reddy 2017]; (3R)-3-hydroxybutyryl-CoA + poly[(R)-3-hydroxyvalerate] -> CoA + poly[(R)-3-hydroxybutyrate-co-3-hydroxyvalerate] [Venkateswar Reddy 2017]
Function in Hydrogenophaga palleronii: evolution (PHA synthases have been assigned to three classes based on their substrate specificity and subunit composition. The class I PHA synthases are composed of a single type of polypeptide chain and use mainly short chain length hydroxyalkanoic acid CoA thioesters as substrates. The class III PHA synthases are composed by two different subunits, each of approximately 40 kDa. Substrate specificity is the main difference between class II and both class I and class III PHA synthases. Class II PHA synthases integrate specially 3-hydroxyfatty acids of medium chain length (C6-C14) into PHA, and the resulting product is a latex-like polymer. Class I PHA synthases synthesize higher molecular weight PHAs compared with class II PHA synthases) [Venkateswar Reddy 2017]; metabolism (PHA synthase is the critical enzyme in PHA biosynthesis) [Venkateswar Reddy 2017]; physiological function (PHA synthase is the critical enzyme in polyhydroxyalkanoates (PHA) biosynthesis, and R-3-hydroxyacyl-coenzyme A (CoA) is the substrate. Poly-3-hydroxybutyrate (P3HB) is one type of PHA produced by many bacteria) [Venkateswar Reddy 2017]
Subunits in Hydrogenophaga palleronii: x * 63000, SDS-PAGE [Venkateswar Reddy 2017]
Temperature optimum in Hydrogenophaga palleronii: 30 °C (in vivo assay at) [Venkateswar Reddy 2017]
Application in Hydrogenophaga palleronii: synthesis (replacement of conventional plastics by bioplastics. Polyhydroxyalkanoates (PHA) are bio-polyesters accumulated in cells by a wide range of bacteria. Polyhydroxyalkanoates production from synthetic waste using Pseudomonas palleronii polyhydroxyalkanoate synthase enzyme activity) [Venkateswar Reddy 2017]
Names used in Hydrogenophaga palleronii: PHA synthase [Venkateswar Reddy 2017]; polyhydroxyalkanoate synthase [Venkateswar Reddy 2017]

Protein in Priestia megaterium: D2Z0B9 [Tomizawa 2011]; phaC (Q9ZF92) [Miyahara 2019]
Natural substrates and products in Priestia megaterium: 3-hydroxybutyryl-CoA + [(R)-3-hydroxybutanoate]n -> [(R)-3-hydroxybutanoate]n+1 + CoA (PhaRCBm synthesizes (R)-3-hydroxybutanoate, P(3HB), with a relatively high molecular weight, Mn = 890000) [Tomizawa 2011]
Substrates and products in Priestia megaterium: 3-hydroxybutyryl-CoA + [(R)-3-hydroxybutanoate]n -> [(R)-3-hydroxybutanoate]n+1 + CoA [Tomizawa 2011]
Variants in Priestia megaterium: construction of enzyme hybrids of PhaC from Bacillus megaterium and Bacillus cereus, i.e. PhaRBmCYB4 and PhaRYB4CBm. The molecular weight of P(3HB) synthesized by PhaRCYB4 decreased with increasing culture time and temperature, time-dependent behavior is observed for hybrid synthase PhaRBmCYB4, but not for PhaRYB4CBm, thus the molecular weight change is caused by the PhaCYB4 subunit [Tomizawa 2011]; establishment of Escherichia coli as a microbial secretion platform for 3-hydroxybutyrate oligomer and its end-capped forms using chain transfer reaction-mediated polyhydroxyalkanoate synthases, overview [Miyahara 2019]
Temperature optimum in Priestia megaterium: 30 °C (in vivo assay at) [Miyahara 2019]
Cloning in Priestia megaterium: expression of PhaRCBm, and as hybrid enzyme PhaRYB4CBm with Bacillus cereus YB-4, PhaRCYB4 in Escherichia coli JM109 [Tomizawa 2011]; gene phaC, recombinant expression in Escherichia coli strain BW25113 and in its mutant variant BW25113 DELTAadhE, a alcohol dehydrogenase-deficient mutant strain. The heterologous expression of Bacillus megaterium Pha synthase leads to a moderate secretory production of 3-hydroxybutyrate and a very low amount of 3-hydroxybutyrate oligomers in relation to 3-hydroxybutyrate monomers in the wild-type BW25113 strain. In the mutant BW25113 strain, no oligomers are produced. 3HBOs are secreted by the recombinant BW25113 and BW25113 DELTAadhE strains [Miyahara 2019]
Names used in Priestia megaterium: class IV PHA synthase [Tomizawa 2011]; PhaRCBm [Tomizawa 2011]; PHA synthase [Miyahara 2019]; polyhydroxyalkanoate synthase [Miyahara 2019]

Protein in Clostridium acetireducens: A0A1E8EW93, A0A1E8EW64 (Phb synthase subunits PhaC and PhaE) [Fluechter 2019]
Function in Clostridium acetireducens: evolution (the three genes phaJ (CLAOCE_21160) and phaEC (CLAOCE_21150 and CLAOCE_21140) are clustered in Clostridium acetireducens and encode a (R)-enoyl-CoA hydratase as well as a type III PHA synthase. The genes phaJ and phaEC from Clostridium acetireducens share high sequence similarity compared to genes encoding enzymes involved in PHB formation such as phaJ from Rhodospirillum rubrum or Haloferax mediterranei (Rru_A2964, HFX_1483) and phaEC from Synechocystis sp. PCC 6803) [Fluechter 2019]; physiological function (species that do contain type III PHA synthases (phaEC) are able to produce butyrate and possess in addition an (R)-enoyl-CoA hydratase (phaJ), suggesting that (R)-3-hydroxybutyryl-CoA is the starting point for PHB synthesis, whereas the (S)-isomer is used for butyrate formation) [Fluechter 2019]
Variants in Clostridium acetireducens: anaerobic production of the biopolymer poly(3-hydroxybutyrate) (PHB) and the monomer 3-hydroxybutyrate (3-HB) is achieved using recombinant clostridial acetogens supplied with syn-(thesis) gas as the sole carbon and energy source. 3-HB production is successfully accomplished by a synthetic pathway containing the genes thlA (encoding thiolase A), ctfA/B (encoding CoA-transferase A/B), and bdhA (encoding (R)-3-hydroxybutyrate dehydrogenase). The respective recombinant Clostridium coskatii [p83_tcb] strain produces autotrophically and heterotrophically 3-HB. As a proof of concept, production of PHB is achieved using recombinant Clostridium coskatii and Clostridium ljungdahlii strains expressing a synthetic PHB pathway containing the genes thlA (encoding thiolase A), hbd (encoding 3-hydroxybutyryl-CoA dehydrogenase), crt (encoding crotonase), phaJ (encoding (R)-enoyl-CoA hydratase), and phaEC (encoding PHA synthase). The strain Clostridium coskatii [p83_PHB_Scaceti] synthesizes heterotrophically 3.4% PHB per cell dry weight (CDW) and autotrophically 1.12% PHB per CDW [Fluechter 2019]
Cloning in Clostridium acetireducens: gene PhaEC, sequence comparisons, construction of a plasmid with genes encoding thiolase A (thlA), 3-hydroxybutyryl-CoA dehydrogenase (hbd), and crotonase (crt) from Clostridium scatologenes strain ATCC 25775 and (R)-enoyl-CoA hydratase (phaJ) and PHA synthase (phaEC) from Clostridium acetireducens strain DSM 10703 under control of promoter Ppta-ack from Clostridium ljungdahlii strain DSM 13583 into pMTL83151 Clostridium-Escherichia coli shuttle plasmid. The clustered genes thlA, hbd, and crt are initially cloned into pMTL83151, together with Ppta-ack promoter, recombinant expression in Escherichia coli [Fluechter 2019]
Application in Clostridium acetireducens: synthesis (poly(3-hydroxyalkanoates) (PHAs) such as poly(3-hydroxybutyrate) (PHB) are suitable biobased and biodegradable candidates to replace petroleum-based nondegradable plastics. Enzyme PhaEC can be used in its biocatalytic production, PHB production in clostridia, method development and evaluation, overview. The successful transfer and expression of phaJ and phaEC in autotrophic gas-fermenting clostridia leading to PHB formation now opens the possibility to establish an economically viable route to biodegradable plastics from waste and greenhouse gases, as the gas fermentation technology has meanwhile matured and is already performed at industrial scale. A novel metabolic pathway leading to 3-hydroxybutyrate has also been engineered that will allow similarly better economic production of this platform chemical) [Fluechter 2019]
Names used in Clostridium acetireducens: CLAOCE_21140 (locus name) [Fluechter 2019]; CLAOCE_21150 (locus name) [Fluechter 2019]; CLAOCE_21150/21140 (locus name) [Fluechter 2019]; PHA synthase [Fluechter 2019]; PhaEC [Fluechter 2019]; PhbC [Fluechter 2019]; type III PHA synthase [Fluechter 2019]

Protein in Thermus thermophilus: studied in [Pantazaki 2003]
Substrates and products in Thermus thermophilus: DL-3-beta-hydroxybutyryl-CoA + poly[DL-3-hydroxybutyrate]n -> CoA + poly[DL-3-hydroxybutyrate]n+1 [Pantazaki 2003]
Activators (+) in Thermus thermophilus: acetyl phosphate (10 mM acetyl phosphate activates both the native and the dephosphorylated enzyme 6fold and 2fold, respectively) [Pantazaki 2003]
Inhibitors (-) in Thermus thermophilus: N-ethyl-maleimide (1 mM N-ethyl-maleimide for 15 min inhibits the enzyme by 56%) [Pantazaki 2003]
Specific activity in Thermus thermophilus: 0.48 µmol/min/mg (crude extract, at pH 8.5 and 70°C) [Pantazaki 2003]; 2050 µmol/min/mg (after 4271fold purification, at pH 8.5 and 70°C) [Pantazaki 2003]
Localisation in Thermus thermophilus: cytosol [Pantazaki 2003]
Post-translational modification in Thermus thermophilus: phosphoprotein [Pantazaki 2003]
Subunits in Thermus thermophilus: x * 55000, SDS-PAGE [Pantazaki 2003]
pH optimum in Thermus thermophilus: 7.3 [Pantazaki 2003]
Temperature optimum in Thermus thermophilus: 70 °C [Pantazaki 2003]
Purification in Thermus thermophilus: ammonium sulfate precipitation, DEAE-cellulose column chromatography, Cibacron Blue column chromatography, omega-amino octyl-agarose column chromatography, and hydroxyapatite column chromatography [Pantazaki 2003]
Names used in Thermus thermophilus: PHA synthase [Pantazaki 2003]

Protein in Janthinobacterium sp. UMAB-56: isolated from Antarctica [Tan 2020a]
Function in Janthinobacterium sp. UMAB-56: evolution (the Janthinobacterium isolates carry a Class I and an uncharacterized putative PHA synthase genes. No other gene involved in PHA synthesis is detected in close proximity to the uncharacterized putative PHA synthase gene in the Janthinobacterium isolates, therefore it falls into a separate clade from the ordinary Class I, II, III and IV clades of PHA synthase (PhaC) phylogenetic tree. Both of the antarctic Janthinobacterium isolates (UMAB-56 and UMAB-60) have a similar Class I PHA gene cluster as the Jantinobactarium spp. SCL-PHA producers) [Tan 2020a]; physiological function (Class I PHA synthases are involved in the biosynthesis of short-chain-length-polyhydroxyalkanoates (SCL-PHA)) [Tan 2020a]
Localisation in Janthinobacterium sp. UMAB-56: cytoplasm [Tan 2020a]
pH optimum in Janthinobacterium sp. UMAB-56: 7.8 (assay at) [Tan 2020a]
Temperature optimum in Janthinobacterium sp. UMAB-56: 20 °C (assay at) [Tan 2020a]
Cloning in Janthinobacterium sp. UMAB-56: cloning from the PHAC cluster, DNA and amino acid sequence determination and analysis, phylogenetic analysis, genotyping, functional recombinant heterologous expression in the PHA-negative mutant of Cupriavidus necator PHB-4 [Tan 2020a]
Names used in Janthinobacterium sp. UMAB-56: class I PHA synthase [Tan 2020a]; Class I PhaC [Tan 2020a]; PHA synthase [Tan 2020a]; PhaC [Tan 2020a]; polyhydroxyalkanoate synthase [Tan 2020a]

Protein in Pseudomonas resinovorans: Q9X5X7 (gene phaC1Ps6-19) [Yang 2011]
Natural substrates and products in Pseudomonas resinovorans: 3-hydroxyacyl-CoA + [(R)-3-hydroxyacyl]n -> [(R)-3-hydroxyacyl]n+1 + CoA [Yang 2011]
Variants in Pseudomonas resinovorans: E130D/Q481K (site-directed mutagenesis, the mutation leads to production of high molecular weights of P(3HB-co-LA)) [Yang 2011]; E130D/S325T/Q481K (site-directed mutagenesis, the mutation leads to production of high molecular weights of P(3HB-co-LA)) [Yang 2011]; E130D/S325T/S477G/Q481K (site-directed mutagenesis, the mutation leads to production of high molecular weights of P(3HB-co-LA)) [Yang 2011]; E130D/S325T/S477G/Q481K (site-directed mutagenesis, the type II PHA synthase 1 is engineered to accept short-chain-length hydroxyacyl-CoAs including lactyl-CoA and 3-hydroxybutyryl-CoA as substrates and support the synthesis of P(3HB-co-LA) by site-directed mutagenesis of four sites, i.e. E130, S325, S477, and Q481) [Yang 2011]; E130D/S477F/Q481K (site-directed mutagenesis, the mutation leads to production of high molecular weights of P(3HB-co-LA)) [Yang 2011]
Cloning in Pseudomonas resinovorans: gene phaC1Ps6-19 phylogenetic analysis, expression of phaC1Ps6-19 mutants in Escherichia coli strain XL-1 Blue [Yang 2011]
Names used in Pseudomonas resinovorans: type II PHA synthase [Yang 2011]; type II PhaC1 [Yang 2011]; type II Pseudomonas PHA synthase 1 [Yang 2011]

Protein in Pseudomonas mendocina: Q2PMY5 (gene PhaC1) [Mezzolla 2018]
Natural substrates and products in Pseudomonas mendocina: Class II PhaC synthesize mcl-PHAs based on the alkane (C6 to C14) precursors [Mezzolla 2018]
Function in Pseudomonas mendocina: evolution (PhaC synthases are grouped into four classes based on substrate specificity, and the preference in forming short-chain-length (scl) or medium-chain-length (mcl) polymers: Class I, Class III and Class IV produce principally scl-PHAs, while Class II PhaC synthesize mcl-PHAs. Class II PhaC synthases are widely distributed in bacteria. Class II PhaCPhaC enzymes differ from PhaCCn, as prototype of Class I PHA synthases, by about 28 amino acids, reaching the C-terminal (1-559) with a sequence shorter by about 30 amino acids. The catalytic triad has been renumbered as Cys296, Asp452, His453 and His480 in Pseudomonas spp., prototype for Class II PHA synthases. Tyr412 in PhaCCs, and Tyr446 in the 6-helix in PhaCCn, are residues conserved in Class I, III and IV PHA synthases, while Phe occupies this position in Class II synthases) [Mezzolla 2018]; the region Leu402-Asn415 forming the alpha4-helix in PhaCCn-CAT is conserved among Class I and II PHA synthases, whereas the corresponding segment, Leu369-Lys382 of PhaCCs-CAT, displays a disordered structure. Catalytic mechanism, overview [Mezzolla 2018]; physiological function (Class II PhaC synthesize mcl-PHAs based on the alkane (C6 to C14) precursors, Class II PhaC enzymes synthesize mcl-polymers depending on 3-hydroxyhexanoate (3HH), 3-hydroxyheptanoate (3HHp), 3-hydroxyoctanoate (3HO), 3-hydroxydecanoate (3HD), 3-hydroxyundecanoate (3HUD), 3-hydroxydodecanoate (3HDD) (C6 to C12), and availability of the corresponding CoA thioester substrates, originating from three different metabolic pathways. In Pseudomonas spp., there are two PhaCPhaC genes, of which PhaC1 is the active enzyme under physiological conditions) [Mezzolla 2018]
Subunits in Pseudomonas mendocina: Classes I and II PHA synthases are formed by a single protein (PhaC), of about 60 kDa [Mezzolla 2018]
Names used in Pseudomonas mendocina: Class II PHA polymerizing enzyme [Mezzolla 2018]; class II PHA synthase [Mezzolla 2018]; Class II PhaC [Mezzolla 2018]; PhaC type II [Mezzolla 2018]; phbC_2 [Mezzolla 2018]

Protein in Pseudomonas sp. SG4502: studied in [Tajima 2012]
Natural substrates and products in Pseudomonas sp. SG4502: (3R)-3-hydroxyacyl-CoA + poly[(R)-3-hydroxyalkanoate]n -> CoA + poly[(R)-3-hydroxyalkanoate]n+1 [Tajima 2012]
Substrates and products in Pseudomonas sp. SG4502: (R)-lactoyl-CoA + (3R)-3-hydroxybutyryl-CoA -> CoA + poly(lactate-co-3-hydroxybutyrate) [Tajima 2012]
Specific activity in Pseudomonas sp. SG4502: 1 µmol/min/mg (wild type enzyme isoform PhaC1SG, at pH 8.0 and 30°C) [Tajima 2012]; 2.5 µmol/min/mg (mutant enzyme S324T/Q480K of isoform PhaC1SG, at pH 8.0 and 30°C) [Tajima 2012]
Variants in Pseudomonas sp. SG4502: S324T/Q480K (the mutant shows increased activity compared to the wild type enzyme) [Tajima 2012]
Subunits in Pseudomonas sp. SG4502: x * 62600, isoform PhaC1SG, calculated from amino acid sequence [Tajima 2012]; x * 63000, isoform PhaC2SG, calculated from amino acid sequence [Tajima 2012]
Names used in Pseudomonas sp. SG4502: PHA synthase [Tajima 2012]; PhaC1SG (isoform) [Tajima 2012]; PhaC2SG (isoform) [Tajima 2012]

Protein in Pseudomonas oleovorans: phaC1 (P26494) (gene PhaC1) [Mezzolla 2018]
Natural substrates and products in Pseudomonas oleovorans: Class II PhaC synthesize mcl-PHAs based on the alkane (C6 to C14) precursors [Mezzolla 2018]
Function in Pseudomonas oleovorans: evolution (PhaC synthases are grouped into four classes based on substrate specificity, and the preference in forming short-chain-length (scl) or medium-chain-length (mcl) polymers: Class I, Class III and Class IV produce principally scl-PHAs, while Class II PhaC synthesize mcl-PHAs. Class II PhaC synthases are widely distributed in bacteria. Class II PhaCPhaC enzymes differ from PhaCCn, as prototype of Class I PHA synthases, by about 28 amino acids, reaching the C-terminal (1-559) with a sequence shorter by about 30 amino acids. The catalytic triad has been renumbered as Cys296, Asp452, His453 and His480 in Pseudomonas spp., prototype for Class II PHA synthases. Tyr412 in PhaCCs, and Tyr446 in the 6-helix in PhaCCn, are residues conserved in Class I, III and IV PHA synthases, while Phe occupies this position in Class II synthases) [Mezzolla 2018]; the region Leu402-Asn415 forming the alpha4-helix in PhaCCn-CAT is conserved among Class I and II PHA synthases, whereas the corresponding segment, Leu369-Lys382 of PhaCCs-CAT, displays a disordered structure. Catalytic mechanism, overview [Mezzolla 2018]; physiological function (Class II PhaC synthesize mcl-PHAs based on the alkane (C6 to C14) precursors, Class II PhaC enzymes synthesize mcl-polymers depending on 3-hydroxyhexanoate (3HH), 3-hydroxyheptanoate (3HHp), 3-hydroxyoctanoate (3HO), 3-hydroxydecanoate (3HD), 3-hydroxyundecanoate (3HUD), 3-hydroxydodecanoate (3HDD) (C6 to C12), and availability of the corresponding CoA thioester substrates, originating from three different metabolic pathways. In Pseudomonas spp., there are two PhaC genes, of which PhaC1 is the active enzyme under physiological conditions) [Mezzolla 2018]
Subunits in Pseudomonas oleovorans: Classes I and II PHA synthases are formed by a single protein (PhaC), of about 60 kDa [Mezzolla 2018]
Names used in Pseudomonas oleovorans: Class II PHA polymerizing enzyme [Mezzolla 2018]; class II PHA synthase [Mezzolla 2018]; Class II PhaC [Mezzolla 2018]; PhaC type II [Mezzolla 2018]

Protein in Pseudomonas sp. H9: A0A4R5K593 [Liu 2021]
Natural substrates and products in Pseudomonas sp. H9: (3R)-3-hydroxyacyl-CoA + poly[(R)-3-hydroxyalkanoate]n -> CoA + poly[(R)-3-hydroxyalkanoate]n+1 [Liu 2021]
Substrates and products in Pseudomonas sp. H9: (3R)-3-hydroxybutyryl-CoA + poly[(R)-3-hydroxybutyrate]n -> CoA + poly[(R)-3-hydroxybutyrate]n+1 [Liu 2021]; (3R)-3-hydroxybutyryl-CoA + poly[(R)-3-hydroxyvalerate] -> CoA + poly[(R)-3-hydroxybutyrate-co-3-hydroxyvalerate] [Liu 2021]; (3R)-3-hydroxyhexanoyl-CoA + poly[(R)-3-hydroxyhexanoate]n -> CoA + poly[(R)-3-hydroxyhexanoate]n+1 [Liu 2021]; (3R)-3-hydroxyvaleryl-CoA + poly[(R)-3-hydroxyvalerate]n -> CoA + poly[(R)-3-hydroxyvalerate]n+1 [Liu 2021]
Names used in Pseudomonas sp. H9: PHA synthase 1 [Liu 2021]; PhaC1 [Liu 2021]; polyhydroxyalkanoate synthase 1 [Liu 2021]

Protein in Bacillus cereus YB-4: D2Z0B8 (isolated as a PHA producer from the polluted soil in Kitakyushu City, Japan) [Tomizawa 2011]; D2Z0B8, D2Z0B6 (D2Z0B8 i.e. subunit PhaC, D2Z0B6 i.e. subunit PhaR) [Hyakutake 2014, Hyakutake 2015]
Natural substrates and products in Bacillus cereus YB-4: 3-hydroxybutyryl-CoA + [(R)-3-hydroxybutanoate]n -> [(R)-3-hydroxybutanoate]n+1 + CoA (PhaRCBm synthesizes (R)-3-hydroxybutanoate, P(3HB), with a low-molecular-weight, Mn = 20000) [Tomizawa 2011]; the PhaC from BAcillus cereus also shows a polyhydroxybutanoate hydrolyzing activity, time-dependent change in inverse of degree of polymerization during intracellular P(3HB) degradation at a culture temperature of 37°C, overview [Tomizawa 2011]
Substrates and products in Bacillus cereus YB-4: 3-hydroxybutyryl-CoA + [(R)-3-hydroxybutanoate]n -> [(R)-3-hydroxybutanoate]n+1 + CoA [Tomizawa 2011]; (R)-3-hydroxybutyryl-CoA + [(R)-3-hydroxybutanoate]n -> [(R)-3-hydroxybutanoate](n+1) + CoA [Hyakutake 2014]; enzyme shows alcoholytic cleavage of PHA chains induced by endogenous ethanol [Hyakutake 2014]; enzyme shows both PHA polymerization and alcoholysis activities. For alcoholysis, PhaRC utilizes various alcohols other than ethanol for alcoholysis, leading to the PHA carboxy terminus modified with thiol, alkynyl, hydroxy, and benzyl groups [Hyakutake 2015]

References:
[Yang 2011] Yang, T.H.; Jung, Y.K.; Kang, H.O.; Kim, T.W.; Park, S.J.; Lee, S.Y. Tailor-made type II Pseudomonas PHA synthases and their use for the biosynthesis of polylactic acid and its copolymer in recombinant Escherichia coli (2011), Appl. Microbiol. Biotechnol., 90, 603-614.
[Tomizawa 2011] Tomizawa, S.; Hyakutake, M.; Saito, Y.; Agus, J.; Mizuno, K.; Abe, H.; Tsuge, T. Molecular weight change of polyhydroxyalkanoate (PHA) caused by the PhaC subunit of PHA synthase from Bacillus cereus YB-4 in recombinant Escherichia coli (2011), Biomacromolecules, 12, 2660-2666.
[Hyakutake 2014] Hyakutake, M.; Tomizawa, S.; Mizuno, K.; Abe, H.; Tsuge, T. Alcoholytic cleavage of polyhydroxyalkanoate chains by class IV synthases induced by endogenous and exogenous ethanol (2014), Appl. Environ. Microbiol., 80, 1421-1429.
[Hyakutake 2015] Hyakutake, M.; Tomizawa, S.; Sugahara, I.; Murata, E.; Mizuno, K.; Abe, H.; Tsuge, T. Carboxy-terminal modification of polyhydroxyalkanoate (PHA) via alcoholysis reaction catalyzed by class IV PHA synthase (2015), Polym. Degrad. Stab., 117, 90-96.
[Fluechter 2019] Fluechter, S.; Follonier, S.; Schiel-Bengelsdorf, B.; Bengelsdorf, F.R.; Zinn, M. Anaerobic production of poly(3-hydroxybutyrate) and its precursor 3?hydroxybutyrate from synthesis gas by autotrophic clostridia (2019), Biomacromolecules, 20, 3271-3282 .
[Venkateswar Reddy 2017] Venkateswar Reddy, M.; Mawatari, Y.; Onodera, R.; Nakamura, Y.; Yajima, Y.; Chang, Y. Polyhydroxyalkanoates (PHA) production from synthetic waste using Pseudomonas pseudoflava PHA synthase enzyme activity analysis from P. pseudoflava and P. palleronii (2017), Biores. Technol., 234, 99-105 .
[Miyahara 2019] Miyahara, Y.; Hiroe, A.; Tsuge, T.; Taguchi, S. Microbial secretion platform for 3-hydroxybutyrate oligomer and its end-capped forms using chain transfer reaction-mediated polyhydroxyalkanoate synthases (2019), Biotechnol. J., 14, e1900201 .
[Tan 2020a] Tan, I.K.P.; Foong, C.P.; Tan, H.T.; Lim, H.; Zain, N.A.; Tan, Y.C.; Hoh, C.C.; Sudesh, K. Polyhydroxyalkanoate (PHA) synthase genes and PHA-associated gene clusters in Pseudomonas spp. and Janthinobacterium spp. isolated from Antarctica (2020), J. Biotechnol., 313, 18-28 .
[Mezzolla 2018] Mezzolla, V.; D'Urso, O.; Poltronieri, P. Role of PhaC type I and type II enzymes during PHA biosynthesis (2018), Polymers (Basel), 10, 910 .
[Tajima 2012] Tajima, K.; Han, X.; Satoh, Y.; Ishii, A.; Araki, Y.; Munekata, M.; Taguchi, S. In vitro synthesis of polyhydroxyalkanoate (PHA) incorporating lactate (LA) with a block sequence by using a newly engineered thermostable PHA synthase from Pseudomonas sp. SG4502 with acquired LA-polymerizing activity (2012), Appl. Microbiol. Biotechnol., 94, 365-376 .
[Liu 2021] Liu, C.H.; Chen, H.Y.; Chen, Y.L.; Sheu, D.S. The polyhydroxyalkanoate (PHA) synthase 1 of Pseudomonas sp. H9 synthesized a 3-hydroxybutyrate-dominant hybrid of short- and medium-chain-length PHA (2021), Enzyme Microb. Technol., 143, 109719 .
[Pantazaki 2003] Pantazaki, A.A.; Tambaka, M.G.; Langlois, V.; Guerin, P.; Kyriakidis, D.A. Polyhydroxyalkanoate (PHA) biosynthesis in Thermus thermophilus purification and biochemical properties of PHA synthase (2003), Mol. Cell. Biochem., 254, 173-183 .